MNXR101169: Lysophospholipase L2 (acyltransferase, 2-acyl-glycerophosphoethanolamine, n-C12:0)

Reaction: glycerophosphatidylethanolamine + H(+) + Acyl phosphatidylglycerol (n-C12:0) = dilauroyl phosphatidylglycerol + 2-dodecanoyl-sn-glycero-3-phosphoethanolamine
Mass and charge balanced.
Compounds:
- glycerophosphatidylethanolamine (MNXM1364224; chebi:52330), C5H14NO6P, charge 0, SMILES NCCOP(=O)(O)OCC(O)CO
- H(+) (MNXM1; mnx:PROTON), H, charge 1, SMILES [H+]
- Acyl phosphatidylglycerol (n-C12:0) (MNXM735474; biggM:apg120), C42H80O11P, charge -1, SMILES CCCCCCCCCCCC(=O)OCC(O)COP(=O)([O-])OCC(COC(=O)CCCCCCCCCCC)OC(=O)CCCCCCCCCCC
- dilauroyl phosphatidylglycerol (MNXM1771; chebi:60725), C30H59O10P, charge 0, SMILES CCCCCCCCCCCC(=O)OCC(COP(=O)(O)OCC(O)CO)OC(=O)CCCCCCCCCCC
- 2-dodecanoyl-sn-glycero-3-phosphoethanolamine (MNXM34808; slm:000043349), C17H36NO7P, charge 0, SMILES CCCCCCCCCCCC(=O)O[C@H](CO)COP(=O)([O-])OCC[NH3+]

The same reaction in each source database:
- BiGG LPLIPAL2ATE120 (Lysophospholipase L2 (acyltransferase, 2-acyl-glycerophosphoethanolamine, n-C12:0)): Acyl phosphatidylglycerol (n-C12:0) + Sn-Glycero-3-phosphoethanolamine = 2-Acyl-sn-glycero-3-phosphoethanolamine (n-C12:0) + Phosphatidylglycerol (didodecanoyl, n-C12:0)
